Selenocysteinyl-tRNA(Sec) biosynthesis in Caenorhabditis elegans

Class: Aminoacyl-tRNA biosynthesis

Sub-pathway: L-seryl-tRNA(Sec) from L-serine and tRNA(Sec)
Step 1 of 1: Probable serine--tRNA ligase, cytoplasmic, gene sars-1, UniProt Q18678, EC 6.1.1.11
  tRNA(Ser) + L-serine + ATP = L-seryl-tRNA(Ser) + AMP + diphosphate + H(+) [RHEA:12292]
  tRNA(Sec) + L-serine + ATP = L-seryl-tRNA(Sec) + AMP + diphosphate + H(+) [RHEA:42580]
  Location: Cytoplasm
  Function: Catalyzes the attachment of serine to tRNA(Ser). Is also able to aminoacylate tRNA(Sec) with serine, to form the misacylated tRNA L-seryl-tRNA(Sec), which will be further converted into selenocysteinyl-tRNA(Sec) (By similarity).

Sub-pathway: selenocysteinyl-tRNA(Sec) from L-seryl-tRNA(Sec) (archaeal/eukaryal route)
Step 2 of 2: O-phosphoseryl-tRNA(Sec) selenium transferase, gene secs-1, UniProt Q18953, EC 2.9.1.2
  O-phospho-L-seryl-tRNA(Sec) + selenophosphate + H2O = L-selenocysteinyl-tRNA(Sec) + 2 phosphate [RHEA:25041]
  Cofactors: pyridoxal 5'-phosphate
  Location: Cytoplasm
  Function: Converts O-phosphoseryl-tRNA(Sec) to selenocysteinyl-tRNA(Sec) required for selenoprotein biosynthesis.
  Evidence for the pathway: by similarity
